Reaction: Galactosyl heptosyl heptosyl kdo2 lipidA + UDP-alpha-D-glucose = Glucosyl 1 4 galactosyl 1 3 heptosyl 1 3 heptosyl 1 5 kdo2 lipidA + UDP
Not balanced or not checked.
Compounds:
- Galactosyl heptosyl heptosyl kdo2 lipidA (MNXM1092991; biggM:galhhlipa_kt)
- UDP-alpha-D-glucose (MNXM1364019; chebi:58885), C15H22N2O17P2, charge -2, SMILES O=C1C=CN([C@@H]2O[C@H](COP(=O)([O-])OP(=O)([O-])O[C@H]3O[C@H](CO)[C@@H](O)[C@H](O)[C@H]3O)[C@@H](O)[C@H]2O)C(=O)N1
- Glucosyl 1 4 galactosyl 1 3 heptosyl 1 3 heptosyl 1 5 kdo2 lipidA (MNXM1093029; biggM:ggallpsc_kt)
- UDP (MNXM1102128; chebi:58223), C9H11N2O12P2, charge -3, SMILES O=C1C=CN([C@@H]2O[C@H](COP(=O)([O-])OP(=O)([O-])[O-])[C@@H](O)[C@H]2O)C(=O)N1

The same reaction in each source database:
- BiGG: H+ + UDP C9H11N2O12P2 + Glucosyl  1 4  galactosyl  1 3  heptosyl  1 3  heptosyl  1 5  kdo2 lipidA = UDPglucose + Galactosyl heptosyl heptosyl kdo2 lipidA

Names: Glucosyltransferase LPS core synthesis glycosyl 1 4 galactosyl 1 3Hep1 heptosyl 1 3 heptosyl 1 5 kdo2 lipidA

Source identifiers: BiGG GTR2_kt
MetaNetX MNXR157974
